ChbR regulon
Escherichia coli K-12 MG1655, RegulonDB 14.5

"Chitobiose regulator," ChbR, is a dual transcriptional factor that regulates an operon (chb) involved in transport and degradation of the β-glucoside N,N'-diacetylchitobiose (chitobiose) . ChbR is encoded within the chb operon itself. In the presence of chitobiose, ChbR binds to two direct repeats located between two NagC binding sites and activates the transcription of the chb operon by overlapping the -35 box of chbBp . In the absence of chitobiose, ChbR acts as a repressor of the chb operon . Monoacetylchitobiose-6-P has been experimentally determined to be the inducer for ChbR . Parker et al. defined in 1990 the chb operon for a cellobiose degradation system as cryptic, because it requires a mutation in chbR for its activation .

Encoded by: chbR
Also called: CelD
Active forms: DNA binding transcriptional dual regulator ChbR
Effectors bound in the interactions listed: 6-phospho-β-D-glucosaminyl-(1->4)-N-acetyl-D-glucosamine, DNA binding transcriptional dual regulator
Regulator type: transcription factor
Targets: 6 genes (0 activated, 0 repressed, 6 both)
Site symmetry: asymmetric
Sequences: binding site in capitals, flanks in lower case

Regulated transcription units and genes:
- chbBCARFG (promoter chbBp): chbB, N,N'-diacetylchitobiose-specific PTS enzyme IIB component; chbC, N,N'-diacetylchitobiose-specific PTS enzyme IIC component; chbA, N,N'-diacetylchitobiose-specific PTS enzyme IIA component; chbR, ChbR; chbF, monoacetylchitobiose-6-phosphate hydrolase; chbG, chitooligosaccharide monodeacetylase ChbG
    activator when bound to 6-phospho-β-D-glucosaminyl-(1->4)-N-acetyl-D-glucosamine, site tcataaccacAGGTCAAGGAGAAACAATTtataaggtca at -61.0 from the transcription start; strong evidence (binding of purified proteins; gene expression analysis; high-throughput dna affinity purification (dap) sequencing). PMID 15066032, 34824476, 18028317
    activator when bound to 6-phospho-β-D-glucosaminyl-(1->4)-N-acetyl-D-glucosamine, site acaatttataAGGTCAAAGAAATACTATTgctcaggtct at -38.0 from the transcription start; strong evidence (binding of purified proteins; gene expression analysis; high-throughput dna affinity purification (dap) sequencing). PMID 15066032, 34824476, 18028317
    repressor, site tcataaccacAGGTCAAGGAGAAACAATTtataaggtca at -61.0 from the transcription start; strong evidence (binding of purified proteins; gene expression analysis; high-throughput dna affinity purification (dap) sequencing). PMID 15066032, 34824476, 18028317
    repressor, site acaatttataAGGTCAAAGAAATACTATTgctcaggtct at -38.0 from the transcription start; strong evidence (binding of purified proteins; gene expression analysis; high-throughput dna affinity purification (dap) sequencing). PMID 15066032, 34824476, 18028317
